An enzyme

[Reaction]
  ATP + D-gluconate = ADP + 6-phospho-D-gluconate

[Reactions in KEGG]
  ATP + D-Gluconic acid <=> ADP + 6-Phospho-D-gluconate (R01737)

[Substrates]
  ATP; D-gluconate

[Products]
  ADP; 6-phospho-D-gluconate

[Pathways]
  Pentose phosphate pathway (map00030)
  Metabolic pathways (map01100)
  Biosynthesis of secondary metabolites (map01110)
  Microbial metabolism in diverse environments (map01120)

This enzyme is gluconokinase.
EC 2.7.1.12
Class: Transferases > Transferring phosphorus-containing groups > Phosphotransferases with an alcohol group as acceptor
Systematic name: ATP:D-gluconate 6-phosphotransferase
Also called: gluconokinase (phosphorylating); gluconate kinase

[Orthologs]
  gluconokinase (idnK, gntK, K00851): human IDNK; budding yeast YDR248C; Arabidopsis AT2G16790; E. coli gntK, idnK
  gluconokinase (gntK, K25031)

[History]
  EC 2.7.1.12 created 1961

[References]
  COHEN SS. Gluconokinase and the oxidative path of glucose-6-phosphate utilization. J Biol Chem 189:617-28 (1951) PMID:14832279
  LEDER IG. Hog kidney gluconokinase. J Biol Chem 225:125-36 (1957) PMID:13416223
  NARROD SA and WOOD WA. Carbohydrate oxidation by Pseudomonas fluorescens.  V.  Evidence for gluconokinase and 2-ketogluconokinase. J Biol Chem 220:45-55 (1956) PMID:13319325
  SABLE HZ and GUARINO AJ. Phosphorylation of gluconate in yeast extracts. J Biol Chem 196:395-402 (1952) PMID:12980980
